Curated chemical-gene interactions, Comparative Toxicogenomics Database
Organism: Homo sapiens

The compound analog results in increased activity of protein:
- ABCC1 (PMID 16364236)

The compound results in decreased activity of protein:
- BCHE (PMID 16036213)

Interactions in context:
- the compound analog promotes the reaction [ABCC1 protein results in increased secretion of 2',7'-bis-(carboxypropyl)-5(6)-carboxyfluorescein] (PMID 16364236)

Compound: Phenothiazines (MeSH D010640)
